apelin-12 (Homo sapiens): relations recorded in Recon X
Pathway Commons derived these pairs by rule from the database's reactions. Any PMIDs belong to those reactions, and may not test the pair.

apelin-12 reacts with L-phenylalanine [PMID 10969042, 11384769, 11815627].